A lipid-related gene of Danio rerio (LIPID MAPS Proteome Database).

GO function: oxidoreductase activity, acting on the CH-CH group of donors (IEA)
GO process: lipid metabolic process (IEA)
GO component: cytoplasm (IEA); integral component of membrane (IEA)
Domains: 3-oxo-5-alpha-steroid 4-dehydrogenase, C-terminal; Ubiquitin-related domain

Together, these records describe tecrb, trans-2,3-enoyl-CoA reductase b (Danio rerio).